Air Pollutants (part 9 of 72)
Homo sapiens, Comparative Toxicogenomics Database, MeSH D000393

- [Smoke results in increased abundance of Air Pollutants] which results in increased expression of CAPS mRNA (PMID 38245732)
- [Air Pollutants results in increased abundance of Particulate Matter analog] which results in decreased expression of CAPSL mRNA (PMID 38156290)
- [Air Pollutants results in increased abundance of Particulate Matter] which results in decreased expression of CAPSL mRNA (PMID 38156290)
- [Smoke results in increased abundance of Air Pollutants] which results in increased expression of CAPSL mRNA (PMID 38245732)
- [Air Pollutants results in increased abundance of [Acrolein co-treated with methacrylaldehyde co-treated with alpha-pinene co-treated with Ozone]] which results in increased oxidation of CAPZA1 mRNA (PMID 32699268)
- [Air Pollutants results in increased abundance of Ozone] which affects the expression of CAPZA1 mRNA (PMID 35430440)
- [Air Pollutants results in increased abundance of Ozone] which affects the expression of CAPZA2 mRNA (PMID 35430440)
- [Air Pollutants results in increased abundance of Particulate Matter] which results in decreased expression of CAPZA2 mRNA (PMID 37586242)
- [Air Pollutants results in increased abundance of Particulate Matter] which results in decreased expression of CAPZB mRNA (PMID 35653832)
- [Air Pollutants results in increased abundance of Ozone] which affects the expression of CARD16 mRNA (PMID 35430440)
- [Air Pollutants results in increased abundance of Particulate Matter analog] which results in decreased expression of CARD16 mRNA (PMID 38156290)
- [Air Pollutants results in increased abundance of Particulate Matter] which results in decreased expression of CARD16 mRNA (PMID 38156290)
- [Air Pollutants results in increased abundance of Ozone] which affects the expression of CARD19 mRNA (PMID 35430440)
- [Air Pollutants results in increased abundance of Particulate Matter] which results in decreased expression of CARD6 mRNA (PMID 37586242, 38156290)
- [Air Pollutants results in increased abundance of Particulate Matter] which results in decreased expression of CARD8-AS1 mRNA (PMID 37586242)
- [Smoke results in increased abundance of Air Pollutants] which results in decreased expression of CARD9 mRNA (PMID 38245732)
- [Air Pollutants results in increased abundance of [Acrolein co-treated with methacrylaldehyde co-treated with alpha-pinene co-treated with Ozone]] which results in increased expression of CARHSP1 mRNA (PMID 32699268)
- [Air Pollutants results in increased abundance of Particulate Matter] which results in decreased expression of CARHSP1 mRNA (PMID 38156290)
- [Air Pollutants results in increased abundance of Particulate Matter] which results in increased expression of CARMIL2 mRNA (PMID 37586242)
- [Air Pollutants results in increased abundance of Particulate Matter] which results in increased expression of CARMIL3 mRNA (PMID 37586242)
- [Air Pollutants results in increased abundance of Ozone] which affects the expression of CARNMT1 mRNA (PMID 35430440)
- [Smoke results in increased abundance of Air Pollutants] which results in decreased expression of CARNMT1 mRNA (PMID 38245732)
- [Smoke results in increased abundance of Air Pollutants] which results in increased expression of CARS1 mRNA (PMID 38245732)
- [Air Pollutants results in increased abundance of Ozone] which affects the expression of CASC3 mRNA (PMID 35430440)
- [Air Pollutants results in increased abundance of Ozone] which affects the expression of CASK mRNA (PMID 35430440)
- [Air Pollutants results in increased abundance of Particulate Matter analog] which results in decreased expression of CASKIN2 mRNA (PMID 38156290)
- [Air Pollutants results in increased abundance of Particulate Matter] which results in decreased expression of CASKIN2 mRNA (PMID 38156290)
- [Air Pollutants results in increased abundance of [Acrolein co-treated with methacrylaldehyde co-treated with alpha-pinene co-treated with Ozone]] which results in increased oxidation of CASP1 mRNA (PMID 32699268)
- [Air Pollutants results in increased abundance of Particulate Matter] which results in decreased expression of CASP1 mRNA (PMID 38156290)
- [Air Pollutants results in increased abundance of [Acrolein co-treated with methacrylaldehyde co-treated with alpha-pinene co-treated with Ozone]] which affects the expression of CASP10 mRNA (PMID 32699268)
- [Air Pollutants results in increased abundance of Particulate Matter] which results in decreased expression of CASP14 mRNA (PMID 38156290)
- [Air Pollutants results in increased abundance of Particulate Matter] which results in increased expression of CASP16P mRNA (PMID 37586242)
- [Air Pollutants results in increased abundance of Ozone] which affects the expression of CASP3 mRNA (PMID 35430440)
- [Air Pollutants results in increased abundance of [Particulate Matter co-treated with Carbon co-treated with Sulfur Dioxide co-treated with Nitrogen Oxides co-treated with Carbon Monoxide]] which results in increased expression of CASP3 mRNA (PMID 31268311)
- [Air Pollutants results in increased abundance of Particulate Matter] which results in decreased expression of CASP3 mRNA (PMID 37586242)
- [Air Pollutants results in increased abundance of Particulate Matter] which results in increased expression of CASP3 mRNA (PMID 36442402)
- [[Coal results in increased abundance of Smoke] which results in increased abundance of Air Pollutants] which results in decreased expression of CASP3 mRNA (PMID 26468118)
- [Air Pollutants results in increased abundance of Particulate Matter] which results in decreased expression of CASP5 mRNA (PMID 38698414)
- [Air Pollutants results in increased abundance of Particulate Matter] which results in decreased expression of CASP6 mRNA (PMID 37586242)
- [Air Pollutants results in increased abundance of [Acrolein co-treated with methacrylaldehyde co-treated with alpha-pinene co-treated with Ozone]] which results in increased expression of CASP7 mRNA (PMID 32699268)
- [Air Pollutants results in increased abundance of Ozone] which affects the expression of CASP7 mRNA (PMID 35430440)
- [Air Pollutants results in increased abundance of Particulate Matter] which results in decreased expression of CASP7 mRNA (PMID 37586242)
- [Air Pollutants results in increased abundance of [Particulate Matter co-treated with Carbon co-treated with Sulfur Dioxide co-treated with Nitrogen Oxides co-treated with Carbon Monoxide]] which results in increased expression of CASP8 mRNA (PMID 31268311)
- [Air Pollutants results in increased abundance of Particulate Matter] which results in decreased expression of CASP8AP2 mRNA (PMID 37586242)
- [Air Pollutants results in increased abundance of Carbon] which results in increased expression of CASP9 mRNA (PMID 31268311)
- [Air Pollutants results in increased abundance of [Particulate Matter co-treated with Carbon co-treated with Sulfur Dioxide co-treated with Nitrogen Oxides co-treated with Carbon Monoxide]] which results in increased expression of CASP9 mRNA (PMID 31268311)
- [Air Pollutants results in increased abundance of [Particulate Matter co-treated with Carbon co-treated with Sulfur Dioxide co-treated with Nitrogen Oxides]] which results in increased expression of CASP9 mRNA (PMID 31268311)
- [Air Pollutants results in increased abundance of Particulate Matter] which results in decreased methylation of CASP9 gene (PMID 36442402)
- [Air Pollutants results in increased abundance of Particulate Matter] which results in increased expression of CASP9 mRNA (PMID 36442402)
- [Air Pollutants results in increased abundance of [Acrolein co-treated with methacrylaldehyde co-treated with alpha-pinene co-treated with Ozone]] which results in increased oxidation of CAST mRNA (PMID 32699268)
- [Air Pollutants results in increased abundance of Particulate Matter] which results in decreased expression of CASTOR1 mRNA (PMID 38156290)
- [Air Pollutants results in increased abundance of Particulate Matter analog] which results in decreased expression of CASTOR2 mRNA (PMID 38156290)
- [Air Pollutants results in increased abundance of Particulate Matter] which results in decreased expression of CASTOR2 mRNA (PMID 38156290)
- [Smoke results in increased abundance of Air Pollutants] which results in increased expression of CASTOR3P mRNA (PMID 38245732)
- [Air Pollutants results in increased abundance of Nitrogen Dioxide] which results in decreased expression of CAT mRNA (PMID 27448387)
- [Air Pollutants results in increased abundance of Nitrogen Dioxide] which results in increased methylation of CAT gene (PMID 27448387)
- [Air Pollutants results in increased abundance of Ozone] which affects the expression of CAT mRNA (PMID 35430440)
- [Air Pollutants results in increased abundance of Ozone] which affects the methylation of CAT gene (PMID 35835166)
- [Air Pollutants results in increased abundance of Particulate Matter] which results in decreased expression of CAT protein (PMID 35795853)
- CAT gene SNP results in increased susceptibility to [Air Pollutants results in increased abundance of Particulate Matter] (PMID 30477822)
- [CAT gene SNP results in increased susceptibility to [Air Pollutants results in increased abundance of Particulate Matter]] which results in increased abundance of Homocysteine (PMID 30477822)
- CAT promoter SNP affects the susceptibility to Air Pollutants (PMID 29028686)
- salvianolic acid B inhibits the reaction [[Air Pollutants results in increased abundance of Particulate Matter] which results in decreased expression of CAT protein] (PMID 35795853)
- ST2825 inhibits the reaction [[Air Pollutants results in increased abundance of Particulate Matter] which results in decreased expression of CAT protein] (PMID 35795853)
- [Smoke results in increased abundance of Air Pollutants] which results in increased expression of CATIP mRNA (PMID 38245732)
- [Air Pollutants results in increased abundance of Particulate Matter] which results in decreased expression of CATSPER1 mRNA (PMID 37586242)
- [Smoke results in increased abundance of Air Pollutants] which results in increased expression of CATSPERD mRNA (PMID 38245732)
- [Air Pollutants results in increased abundance of Particulate Matter] which results in increased expression of CATSPERH mRNA (PMID 37586242)
- [Air Pollutants results in increased abundance of [Acrolein co-treated with methacrylaldehyde co-treated with alpha-pinene co-treated with Ozone]] which results in decreased expression of CAV1 mRNA (PMID 32699268)
- [Air Pollutants results in increased abundance of Particulate Matter analog] which results in decreased expression of CAV1 mRNA (PMID 38156290)
- [Air Pollutants results in increased abundance of Particulate Matter] which results in decreased expression of CAV1 mRNA (PMID 37586242, 38156290)
- [Smoke results in increased abundance of Air Pollutants] which results in decreased expression of CAV1 mRNA (PMID 38245732)
- [Air Pollutants results in increased abundance of Particulate Matter] which results in decreased expression of CAV2 mRNA (PMID 38156290)
- [Smoke results in increased abundance of Air Pollutants] which results in decreased expression of CAV2 mRNA (PMID 38245732)
- [Air Pollutants results in increased abundance of Particulate Matter analog] which results in decreased expression of CAVIN1 mRNA (PMID 38156290)
- [Air Pollutants results in increased abundance of Particulate Matter] which results in decreased expression of CAVIN1 mRNA (PMID 38156290)
- [Smoke results in increased abundance of Air Pollutants] which results in decreased expression of CAVIN1 mRNA (PMID 38245732)
- [Air Pollutants results in increased abundance of Particulate Matter analog] which results in decreased expression of CAVIN2 mRNA (PMID 38156290)
- [Air Pollutants results in increased abundance of Particulate Matter] which results in decreased expression of CAVIN2 mRNA (PMID 38156290, 38200189)
- [Air Pollutants results in increased abundance of Particulate Matter] which results in decreased expression of CAVIN3 mRNA (PMID 37586242)
- [Air Pollutants results in increased abundance of Particulate Matter] which results in decreased expression of CAVIN4 mRNA (PMID 37586242)
- [Air Pollutants results in increased abundance of Particulate Matter] which results in increased expression of CBARP mRNA (PMID 37586242, 38156290)
- [Air Pollutants results in increased abundance of Ozone] which affects the expression of CBFA2T2 mRNA (PMID 35430440)
- [Air Pollutants results in increased abundance of Ozone] which affects the expression of CBFA2T3 mRNA (PMID 35430440)
- [Air Pollutants results in increased abundance of [Acrolein co-treated with methacrylaldehyde co-treated with alpha-pinene co-treated with Ozone]] which results in decreased expression of CBL mRNA (PMID 32699268)
- [Air Pollutants results in increased abundance of [Acrolein co-treated with methacrylaldehyde co-treated with alpha-pinene co-treated with Ozone]] which results in increased expression of CBLB mRNA (PMID 32699268)
- [Air Pollutants results in increased abundance of Ozone] which affects the expression of CBLL1 mRNA (PMID 35430440)
- [Air Pollutants results in increased abundance of Particulate Matter] which results in decreased expression of CBLL1 mRNA (PMID 37586242)
- [Air Pollutants results in increased abundance of Ozone] which affects the expression of CBR4 mRNA (PMID 35091019)
- [Air Pollutants results in increased abundance of [Acrolein co-treated with methacrylaldehyde co-treated with alpha-pinene co-treated with Ozone]] which results in increased expression of CBS mRNA (PMID 32699268)
- [Air Pollutants results in increased abundance of Particulate Matter] which results in decreased expression of CBX1 mRNA (PMID 37586242)
- [Air Pollutants results in increased abundance of Particulate Matter] which results in decreased expression of CBX2 mRNA (PMID 38156290)
- [Air Pollutants results in increased abundance of Ozone] which affects the expression of CBX3 mRNA (PMID 35430440)
- [Air Pollutants results in increased abundance of Ozone] which affects the expression of CBX4 mRNA (PMID 35430440)
- [Air Pollutants results in increased abundance of Ozone] which affects the expression of CBX5 mRNA (PMID 35430440)
- [Air Pollutants results in increased abundance of [Acrolein co-treated with methacrylaldehyde co-treated with alpha-pinene co-treated with Ozone]] which results in decreased expression of CBX6 mRNA (PMID 32699268)
- [Air Pollutants results in increased abundance of Ozone] which affects the expression of CBX7 mRNA (PMID 35430440)
- [Air Pollutants results in increased abundance of Particulate Matter] which results in increased expression of CBY1 mRNA (PMID 38156290)
- [Air Pollutants results in increased abundance of Particulate Matter] which results in increased expression of CC2D1A mRNA (PMID 37586242)
- [Air Pollutants results in increased abundance of [Acrolein co-treated with methacrylaldehyde co-treated with alpha-pinene co-treated with Ozone]] which results in increased oxidation of CC2D2A mRNA (PMID 32699268)
- [Smoke results in increased abundance of Air Pollutants] which results in increased expression of CC2D2A mRNA (PMID 38245732)
- [Air Pollutants results in increased abundance of Particulate Matter] which results in decreased expression of CCBE1 mRNA (PMID 38156290)
- [Air Pollutants results in increased abundance of Particulate Matter] which results in decreased expression of CCDC102A mRNA (PMID 38156290)
- [Air Pollutants results in increased abundance of Particulate Matter] which results in increased expression of CCDC105 mRNA (PMID 37586242)
- [Air Pollutants results in increased abundance of Particulate Matter] which results in increased expression of CCDC106 mRNA (PMID 37586242)
- [Air Pollutants results in increased abundance of Particulate Matter] which results in decreased expression of CCDC112 mRNA (PMID 37586242)
- [Air Pollutants results in increased abundance of Particulate Matter] which results in decreased expression of CCDC115 mRNA (PMID 37586242)
- [Air Pollutants results in increased abundance of [Acrolein co-treated with methacrylaldehyde co-treated with alpha-pinene co-treated with Ozone]] which results in increased oxidation of CCDC12 mRNA (PMID 32699268)
- [Air Pollutants results in increased abundance of Particulate Matter] which results in decreased expression of CCDC121 mRNA (PMID 38156290)
- [Air Pollutants results in increased abundance of Particulate Matter] which results in increased expression of CCDC122 mRNA (PMID 38156290)
- [Air Pollutants results in increased abundance of Particulate Matter analog] which results in decreased expression of CCDC124 mRNA (PMID 38156290)
- [Smoke results in increased abundance of Air Pollutants] which results in increased expression of CCDC125 mRNA (PMID 38245732)
- [Air Pollutants results in increased abundance of Ozone] which affects the expression of CCDC13 mRNA (PMID 35430440)
- [Smoke results in increased abundance of Air Pollutants] which results in increased expression of CCDC13 mRNA (PMID 38245732)
- [Smoke results in increased abundance of Air Pollutants] which results in increased expression of CCDC146 mRNA (PMID 38245732)
- [Air Pollutants results in increased abundance of Particulate Matter] which results in increased expression of CCDC149 mRNA (PMID 38156290)
- [Air Pollutants results in increased abundance of Ozone] which affects the expression of CCDC152 mRNA (PMID 35430440)
- [Smoke results in increased abundance of Air Pollutants] which results in decreased expression of CCDC152 mRNA (PMID 38245732)
- [Air Pollutants results in increased abundance of Particulate Matter] which results in increased expression of CCDC153 mRNA (PMID 37586242)
- [Air Pollutants results in increased abundance of Ozone] which affects the expression of CCDC154 mRNA (PMID 35430440)
- [Air Pollutants results in increased abundance of Particulate Matter] which results in decreased expression of CCDC157 mRNA (PMID 38156290)
- [Smoke results in increased abundance of Air Pollutants] which results in increased expression of CCDC157 mRNA (PMID 38245732)
- [Air Pollutants results in increased abundance of Ozone] which affects the expression of CCDC159 mRNA (PMID 35430440)
- [Air Pollutants results in increased abundance of Particulate Matter] which results in increased expression of CCDC15-DT mRNA (PMID 38156290)
- [Air Pollutants results in increased abundance of Particulate Matter] which results in increased expression of CCDC163 mRNA (PMID 38156290)
- [Air Pollutants results in increased abundance of Particulate Matter] which results in increased expression of CCDC169 mRNA (PMID 38156290)
- [Air Pollutants results in increased abundance of Ozone] which affects the expression of CCDC17 mRNA (PMID 35430440)
- [Smoke results in increased abundance of Air Pollutants] which results in increased expression of CCDC17 mRNA (PMID 38245732)
- [Smoke results in increased abundance of Air Pollutants] which results in increased expression of CCDC170 mRNA (PMID 38245732)
- [Air Pollutants results in increased abundance of Particulate Matter] which results in increased expression of CCDC174 mRNA (PMID 38156290)
- [[Coal results in increased abundance of Smoke] which results in increased abundance of Air Pollutants] which results in increased expression of CCDC175 mRNA (PMID 26468118)
- [Smoke results in increased abundance of Air Pollutants] which results in increased expression of CCDC180 mRNA (PMID 38245732)
- [Air Pollutants results in increased abundance of Particulate Matter analog] which results in increased expression of CCDC181 mRNA (PMID 38156290)
- [Air Pollutants results in increased abundance of Particulate Matter] which results in increased expression of CCDC181 mRNA (PMID 38156290)
- [Smoke results in increased abundance of Air Pollutants] which results in increased expression of CCDC181 mRNA (PMID 38245732)
- [Air Pollutants results in increased abundance of Particulate Matter] which results in decreased expression of CCDC183-AS1 mRNA (PMID 38200189)
- [Air Pollutants results in increased abundance of Particulate Matter] which results in increased expression of CCDC185 mRNA (PMID 37586242)
- [Air Pollutants results in increased abundance of Particulate Matter] which results in increased expression of CCDC18-AS1 mRNA (PMID 37586242)
- [Air Pollutants results in increased abundance of Ozone] which affects the expression of CCDC22 mRNA (PMID 35430440)
- [Air Pollutants results in increased abundance of Particulate Matter] which results in decreased expression of CCDC24 mRNA (PMID 38156290)
- [Air Pollutants results in increased abundance of Particulate Matter] which results in decreased expression of CCDC28A mRNA (PMID 37586242)
- [Air Pollutants results in increased abundance of Particulate Matter] which results in increased expression of CCDC28A mRNA (PMID 35653832)
- [Air Pollutants results in increased abundance of Particulate Matter analog] which results in decreased expression of CCDC28B mRNA (PMID 38156290)
- [Air Pollutants results in increased abundance of Particulate Matter] which results in decreased expression of CCDC28B mRNA (PMID 38156290)
- [Smoke results in increased abundance of Air Pollutants] which results in increased expression of CCDC30 mRNA (PMID 38245732)
- [Smoke results in increased abundance of Air Pollutants] which results in increased expression of CCDC33 mRNA (PMID 38245732)
- [Smoke results in increased abundance of Air Pollutants] which results in increased expression of CCDC34 mRNA (PMID 38245732)
- [Smoke results in increased abundance of Air Pollutants] which results in increased expression of CCDC39 mRNA (PMID 38245732)
- [Air Pollutants results in increased abundance of Particulate Matter] which results in decreased expression of CCDC47 mRNA (PMID 37586242)
- [Air Pollutants results in increased abundance of Particulate Matter] which results in decreased expression of CCDC50 mRNA (PMID 37586242)
- [Air Pollutants results in increased abundance of Particulate Matter] which results in decreased expression of CCDC51 mRNA (PMID 37586242)
- [Air Pollutants results in increased abundance of Particulate Matter] which results in increased expression of CCDC57 mRNA (PMID 37586242)
- [Smoke results in increased abundance of Air Pollutants] which results in decreased expression of CCDC6 mRNA (PMID 38245732)
- [Air Pollutants results in increased abundance of Ozone] which affects the expression of CCDC61 mRNA (PMID 35430440)
- [Air Pollutants results in increased abundance of [Acrolein co-treated with methacrylaldehyde co-treated with alpha-pinene co-treated with Ozone]] which results in increased oxidation of CCDC68 mRNA (PMID 32699268)
- [Air Pollutants results in increased abundance of Particulate Matter] which results in decreased expression of CCDC69 mRNA (PMID 38156290)
- [Air Pollutants results in increased abundance of Particulate Matter] which results in increased expression of CCDC69 mRNA (PMID 37586242)
- [Air Pollutants results in increased abundance of Ozone] which affects the expression of CCDC71 mRNA (PMID 35430440)
- [Air Pollutants results in increased abundance of Particulate Matter analog] which results in increased expression of CCDC71L mRNA (PMID 38156290)
- [Air Pollutants results in increased abundance of Particulate Matter] which results in increased expression of CCDC71L mRNA (PMID 38156290)
- [Air Pollutants results in increased abundance of Particulate Matter] which results in decreased expression of CCDC74A mRNA (PMID 38156290)
- [Smoke results in increased abundance of Air Pollutants] which results in increased expression of CCDC74A mRNA (PMID 38245732)
- [Smoke results in increased abundance of Air Pollutants] which results in increased expression of CCDC74B mRNA (PMID 38245732)
- [Smoke results in increased abundance of Air Pollutants] which results in increased expression of CCDC78 mRNA (PMID 38245732)
- [Air Pollutants results in increased abundance of Particulate Matter analog] which results in decreased expression of CCDC80 mRNA (PMID 38156290)
- [Air Pollutants results in increased abundance of Particulate Matter] which results in decreased expression of CCDC80 mRNA (PMID 38156290)
- [Air Pollutants results in increased abundance of Particulate Matter analog] which results in decreased expression of CCDC85C mRNA (PMID 38156290)
- [Air Pollutants results in increased abundance of Particulate Matter] which results in decreased expression of CCDC85C mRNA (PMID 38156290)
- [Air Pollutants results in increased abundance of [Acrolein co-treated with methacrylaldehyde co-treated with alpha-pinene co-treated with Ozone]] which results in increased oxidation of CCDC86 mRNA (PMID 32699268)
- [Air Pollutants results in increased abundance of [Acrolein co-treated with methacrylaldehyde co-treated with alpha-pinene co-treated with Ozone]] which results in decreased expression of and results in increased oxidation of CCDC88A mRNA (PMID 32699268)
- [Air Pollutants results in increased abundance of Ozone] which affects the expression of CCDC88B mRNA (PMID 35430440)
- [Air Pollutants results in increased abundance of Particulate Matter analog] which results in decreased expression of CCDC88B mRNA (PMID 38156290)
- [Air Pollutants results in increased abundance of Particulate Matter] which results in decreased expression of CCDC88B mRNA (PMID 38156290)
- [Air Pollutants results in increased abundance of Particulate Matter] which results in increased expression of CCDC88C mRNA (PMID 37586242)
- [Smoke results in increased abundance of Air Pollutants] which results in increased expression of CCDC89 mRNA (PMID 38245732)
- [Air Pollutants results in increased abundance of Ozone] which affects the expression of CCDC9 mRNA (PMID 35430440)
- [Air Pollutants results in increased abundance of Particulate Matter] which results in decreased expression of CCDC9 mRNA (PMID 38156290)
- [Air Pollutants results in increased abundance of Particulate Matter] which results in decreased expression of CCDC90B mRNA (PMID 37586242)
- [Air Pollutants results in increased abundance of Particulate Matter analog] which results in increased expression of CCDC91 mRNA (PMID 38156290)
- [Air Pollutants results in increased abundance of Particulate Matter] which results in increased expression of CCDC91 mRNA (PMID 38156290)
- [Air Pollutants results in increased abundance of Particulate Matter] which results in increased expression of CCDC93 mRNA (PMID 38156290)
- [Smoke results in increased abundance of Air Pollutants] which results in increased expression of CCL15 mRNA (PMID 38245732)
- [Air Pollutants results in increased abundance of Particulate Matter] which results in increased expression of CCL19 mRNA (PMID 37586242)
- [Air Pollutants results in increased abundance of Ozone] which results in increased expression of CCL2 mRNA (PMID 26035830)
- [[Air Pollutants results in increased abundance of Particulate Matter] co-treated with [TNF protein co-treated with IFNG protein]] results in increased secretion of CCL2 protein (PMID 32487172)
- [Air Pollutants results in increased abundance of Particulate Matter] which results in increased expression of CCL2 mRNA (PMID 25847963)
- [Air Pollutants results in increased abundance of Particulate Matter] which results in increased secretion of CCL2 protein (PMID 32487172)
- [Air Pollutants results in increased abundance of Particulate Matter analog] which results in increased expression of CCL20 mRNA (PMID 38156290)
- [Air Pollutants results in increased abundance of Particulate Matter] which results in increased expression of CCL20 mRNA (PMID 26382838)
- [Air Pollutants results in increased abundance of Particulate Matter] which results in increased expression of CCL21 mRNA (PMID 37586242)
- [Air Pollutants results in increased abundance of Ozone] which results in increased expression of CCL22 mRNA (PMID 26035830)
- [Air Pollutants results in increased abundance of Ozone] which affects the expression of CCL28 mRNA (PMID 35430440)
- [Air Pollutants results in increased abundance of Ozone] which results in increased expression of CCL5 protein (PMID 24641287)
- [[Air Pollutants results in increased abundance of Particulate Matter] co-treated with [TNF protein co-treated with IFNG protein]] results in increased secretion of CCL5 protein (PMID 32487172)
- [Air Pollutants results in increased abundance of Particulate Matter] which results in increased secretion of CCL5 protein (PMID 32487172)
- [Air Pollutants results in increased abundance of Particulate Matter analog] which results in decreased expression of CCM2 mRNA (PMID 38156290)
- [Air Pollutants results in increased abundance of Particulate Matter] which results in decreased expression of CCM2 mRNA (PMID 38156290)
- [Air Pollutants results in increased abundance of Particulate Matter analog] which results in decreased expression of CCN2 mRNA (PMID 38156290)
- [Air Pollutants results in increased abundance of Particulate Matter] which results in decreased expression of CCN2 mRNA (PMID 37586242, 38156290)
- [Smoke results in increased abundance of Air Pollutants] which results in increased expression of CCN2 mRNA (PMID 38245732)
- [Air Pollutants results in increased abundance of Particulate Matter] which results in decreased expression of CCN3 mRNA (PMID 37586242)
- [Air Pollutants results in increased abundance of Particulate Matter analog] which results in decreased expression of CCN5 mRNA (PMID 38156290)
- [Air Pollutants results in increased abundance of Particulate Matter] which results in decreased expression of CCN5 mRNA (PMID 38156290)
- [Air Pollutants results in increased abundance of Particulate Matter] which results in increased expression of CCNA1 mRNA (PMID 38156290)
- [Air Pollutants results in increased abundance of Particulate Matter] which results in decreased expression of CCNA2 mRNA (PMID 37586242, 38156290)
